anxa1b, annexin A1b (Danio rerio)

Lipid-related gene in the LIPID MAPS Proteome Database (LMP011613). Gene ID 353358. UniProt Q804H1.

Synonyms: anx1b; wu:fa16b09; zgc:109778
Similarity: Belongs to the annexin family.
Similarity: Contains 4 annexin repeats.
Similarity: Contains annexin repeats.
GO function: calcium-dependent phospholipid binding (IEA); calcium ion binding (IEA)
Domains: Annexin; Annexin repeat, conserved site; Annexin_repeat